SynGO synapse annotation of Adcy8
GO-CAM causal activity model. Organism: Mus musculus.
Rationale: Subcellular fractionation from synaptosomes is used to study the localization of adenylyl cyclases. It is shown that adenylyl cyclase 8 is present in the presynaptic fraction. AC8 was not detected in the postsynaptic fraction. The antibody used against AC8 was verified with a knockout control. 13/10/2017 Pim - Based on the known transmembrane topology of the protein, the "integral component of ... membrane" term was chosen.. Experimental description: Individual forebrain regions (containing hippocampus and cortex) were freshly isolated from WT, AC1KO and AC8KO male mice killed by CO2 inhalation.
Gene products: Adcy8

Annotated activities:
1. activity of Adcy8 [cell fractionation, immunodetection assay, qualitative western immunoblotting: PMID 17335981]
   occurs in: presynaptic membrane (part of forebrain) [PMID 17335981]